Reactions of EC class 6707 outside named pathways (BKMS-react)

1. D-ornithine = putrescine + CO2
   enzyme:  (EC 6707)
   note: natural substrates
   ids: MetaCyc RXN-20175; BRENDA BR52449
2. D-lysine = cadaverine + CO2
   enzyme:  (EC 6707)
   note: natural substrates
   ids: MetaCyc RXN-20176; BRENDA BR52450